Organism: Rhodopseudomonas palustris CGA009
Source: RegPrecise 3
Regulator type: Transcription factor
Size: 9 genes in 2 operons
Method: comparative genomics reconstruction; positions are relative to the first gene's start codon

Regulated operons:
Operon COG1574-COG0523-oppA-oppB-oppC-oppD-oppF
  Site: CTGGCTCCAT-(13)-CTGGCGCTAG at -85 (score 9.3)
  COG1574 (RPA0104): Amidohydrolase
  COG0523 (RPA0103): Cobalamin synthesis protein/P47K
  oppA (RPA0102): Oligopeptide ABC transporter, periplasmic oligopeptide-binding protein OppA (TC 3.A.1.5.1)
  oppB (RPA0101): Oligopeptide transport system permease protein OppB (TC 3.A.1.5.1)
  oppC (RPA0100): Oligopeptide transport system permease protein OppC (TC 3.A.1.5.1)
  oppD (RPA0099): Oligopeptide transport ATP-binding protein OppD (TC 3.A.1.5.1)
  oppF (RPA0098): Oligopeptide transport ATP-binding protein OppF (TC 3.A.1.5.1)
Operon betB-COG0730
  Site: CTGGCCCAAT-(13)-CTGGACCTTC at -64 (score 7.5)
  betB (RPA0112): Betaine aldehyde dehydrogenase (EC 1.2.1.8)
  COG0730 (RPA0111): protein of unknown function DUF81

Regulon: RPA0105 regulon
Regulator family: GntR/Others
Regulator locus tag: RPA0105
Regulog: RPA0105 - Rhizobiales
